Caption: Metabolic inputs regulate epigenetics and cell signaling to promote changes in cell fate. Glycolysis produces metabolic intermediates that feed into the folate and one carbon metabolism cycle to produce S‐adenosylmethionine (SAM), which is a cofactor for DNA methyltransferases (DNMTs) and histone methyltransferases (HMTs). The energy released from glycolysis and oxidative phosphorylation also converts AMP to ATP and NAD+ to NADH. AMP stimulates AMPK activity, and NAD+ is a cofactor for sirtuins, so increased energy production decreases the activity of these enzymes. Glucose‐derived acetyl‐CoA enters the tricarboxylic acid (TCA) cycle to form citrate, which can be converted back to acetyl‐CoA by ATP‐citrate lyase. This source of acetyl‐CoA (but not acetyl‐CoA derived from fatty acid oxidation) contributes to the pool of nuclear acetyl‐CoA that is essential for histone acetylation by histone acetyltransferases (HATs). α‐ketoglutarate (α‐KG), which is produced in the TCA cycle and in the cytoplasm, is an essential cofactor for TET and Jumonji C enzymes, which demethylate DNA and histones, respectively. The energy released from oxidative phosphorylation converts FAD to FADH2, and FAD is a cofactor for lysine‐specific demethylase 1 (LSD1), so a reduction in FAD levels inhibits LSD1 activity. Increased oxidative phosphorylation also generates reactive oxygen species (ROS), which promote oxidation, carbonylation, and hydroxylation as well as increase the levels of JNK and p38/MAPK pathway activity. Low levels of oxygen (O2), for example in the HSC and satellite cell niches, increase the activity of the hypoxia inducible factor‐1 (HIF‐1), which promotes glycolysis.
Paper: Cell fate decisions: emerging roles for metabolic signals and cell morphology. Sumitra Tatapudy, et al. EMBO Rep. 2017 Dec;18(12):2105-2118. PMC5709733, F1
Pathway figure: Cell fate decisions: emerging roles for metabolic signals and cell morphology
